MNXR115294: branched-chain oxo-acid dehydrogenase phosphatase

Reaction: a 3-methyl-2-oxobutanoate dehydrogenase (MNXM14583) + phosphate (MNXM9) = a phosphorylated-3-methyl-2-oxobutanoate dehydrogenase (MNXM20444) + H2O (WATER)
Not balanced or not checked.
Compounds:
- a 3-methyl-2-oxobutanoate dehydrogenase (MNXM14583; metacycM:3-Methyl-2-Oxobut-Dehydrogenases)
- phosphate (MNXM9; chebi:43474), HO4P, charge -2, SMILES [H]OP(=O)([O-])[O-]
- a phosphorylated-3-methyl-2-oxobutanoate dehydrogenase (MNXM20444; metacycM:Phospho-3-Methyl-2-Oxobut-Dehydrogenases)
- H2O (WATER; mnx:WATER), H2O, charge 0, SMILES [H]O[H]
EC numbers: 3.1.3.52 ([3-methyl-2-oxobutanoate dehydrogenase (2-methylpropanoyl-transferring)]-phosphatase)

The same reaction in each source database:
- MetaCyc 3.1.3.52-RXN: H2O + a phosphorylated-3-methyl-2-oxobutanoate dehydrogenase => phosphate + a 3-methyl-2-oxobutanoate dehydrogenase
- ModelSEED rxn17852 (branched-chain oxo-acid dehydrogenase phosphatase; 3.1.3.52-RXN.c; BCKDH; [3-methyl-2-oxobutanoate dehydrogenase (2-methylpropanoyl-transferring)]-phosphatase; [3-methyl-2-oxobutanoate dehydrogenase (2-methylpropanoyl-transferring)]-phosphate phosphohydrolase; [3-methyl-2-oxobutanoate dehydrogenase (lipoamide)]-phosphatase; [3-methyl-2-oxobutanoate dehydrogenase (lipoamide)]-phosphate phosphohydrolase; branched-chain 2-keto acid dehydrogenase phosphatase; branched-chain alpha-keto acid dehydrogenase phosphatase): H2O + Phospho-3-Methyl-2-Oxobut-Dehydrogenases = Phosphate + 3-Methyl-2-Oxobut-Dehydrogenases
